Regulator: RFX5
Type: protein
Organism: Homo sapiens
Identifier: P48382
Protein name: DNA-binding protein RFX5

Targets:
- RFX5 is a component of RFX complex (complex). PMID 10825209
- RFX5 increases the expression of HLA-DRA by transcriptional regulation. PMID 10586057